GTF2H4
Organism: Homo sapiens
Modification: phosphorylation
Protein name: General transcription factor IIH subunit 4

Substrates and sites (the sources may list a subunit or partner of the modifying enzyme):
1. AR: Ser516 [SIGNOR; PMID 21157430]
2. E2F1: Ser403 [HPRD, KEA, PhosphoSite, SIGNOR, Sparser, phosphoELM; PMID 10428966, 17050006]
3. ESR1: Ser118 [SIGNOR; PMID 10949034]
4. NR5A1: Ser203 [SIGNOR; PMID 17901130]
5. POLR2A: Ser1619 [SIGNOR; PMID 14662762, 24746699]; Ser1626 [SIGNOR; PMID 14662762, 24746699]; Ser1647 [SIGNOR; PMID 14662762, 24746699]; Ser1654 [SIGNOR; PMID 14662762, 24746699]; Ser1668 [SIGNOR; PMID 14662762, 24746699]; Ser1675 [SIGNOR; PMID 14662762, 24746699]; Ser1696 [SIGNOR; PMID 14662762, 24746699]; Ser1717 [SIGNOR; PMID 14662762, 24746699]; Ser1724 [SIGNOR; PMID 14662762, 24746699]; Ser1738 [SIGNOR; PMID 14662762, 24746699]; Ser1766 [SIGNOR; PMID 14662762, 24746699]; Ser1787 [SIGNOR; PMID 14662762, 24746699]; Ser1864 [SIGNOR; PMID 14662762, 24746699]; Ser1871 [SIGNOR; PMID 14662762, 24746699]; Ser1882 [SIGNOR; PMID 14662762, 24746699]; Ser1892 [SIGNOR; PMID 14662762, 24746699]; Ser1899 [SIGNOR; PMID 14662762, 24746699]; Ser1913 [SIGNOR; PMID 14662762, 24746699]; Ser1920 [SIGNOR; PMID 14662762, 24746699]; Ser1927 [SIGNOR; PMID 14662762, 24746699]; Ser1934 [SIGNOR; PMID 14662762, 24746699]; Ser1944 [SIGNOR; PMID 14662762, 24746699]; Ser1951 [SIGNOR; PMID 14662762, 24746699]
6. RARA: Ser77 [RLIMS-P, SIGNOR; PMID 11955452, 16275922, 9230306]